Organism: Homo sapiens

Regulation collected from pathway and interaction resources:
- E2F4 (Transcription factor E2F4) regulates transcription of [this gene product] [HTRIdb; PMID 17531812]

Intercellular roles and location: cell surface, receptor, transmembrane, transporter

Target: SLC10A6
Identifier: Q3KNW5
Protein name: Sodium-dependent organic anion transporter